A biochemical reaction

## Equation
[Oxidized NADPH---hemoprotein reductase] + NADPH + H+ <=> [Reduced NADPH---hemoprotein reductase] + NADP+

## Compounds
NADPH (C00005, C21H30N7O17P3)
NADP+ (C00006, C21H29N7O17P3)
H+ (C00080, H)
[Reduced NADPH---hemoprotein reductase] (C03024)
[Oxidized NADPH---hemoprotein reductase] (C03161)

## Substrate-product pairs
NADPH / NADP+ (RC00001)

This reaction is cytochrome P-450 reductase.
KEGG reaction R08551

## Enzymes
NADPH---hemoprotein reductase (EC 1.6.2.4)

## Comment
NADPH---hemoprotein reductase is this enzyme itself.
The reduced enzyme serves as electron-donor for heme-containing enzymes (ex. cytochrome P-450;ec 1.14.14.1)
